L-methionine biosynthesis via salvage pathway in Sinorhizobium medicae (strain WSM419) (Ensifer medicae)

Class: Amino-acid biosynthesis

Sub-pathway: L-methionine from S-methyl-5-thio-alpha-D-ribose 1-phosphate
Step 1 of 6: Methylthioribose-1-phosphate isomerase, gene mtnA (Smed_5890), UniProt A6ULQ4, EC 5.3.1.23
  5-(methylsulfanyl)-alpha-D-ribose 1-phosphate = 5-(methylsulfanyl)-D-ribulose 1-phosphate [RHEA:19989]
  Function: Catalyzes the interconversion of methylthioribose-1-phosphate (MTR-1-P) into methylthioribulose-1-phosphate (MTRu-1-P).
  Evidence for the pathway: by sequence model
